Prostaglandins
Rattus norvegicus, Comparative Toxicogenomics Database, MeSH D011453

Interactions in context:
- [Nitric Oxide Donors results in increased abundance of Prostaglandins] which results in increased secretion of CALCA protein (PMID 8581270)
- mofezolac inhibits the reaction [[PTGS2 protein results in increased chemical synthesis of Prostaglandins] which results in increased expression of FOS mRNA] (PMID 9450688)
- [PTGS2 protein results in increased chemical synthesis of Prostaglandins] which results in increased expression of FOS mRNA (PMID 9450688)
- [Furosemide results in increased expression of PTGS2 mRNA] which results in increased abundance of Prostaglandins (PMID 11703585)
- PTGS2 protein results in increased chemical synthesis of Prostaglandins (PMID 9450688)
- [rofecoxib results in decreased activity of PTGS2 protein] inhibits the reaction [Furosemide results in increased abundance of Prostaglandins] (PMID 11703585)
- [rofecoxib results in decreased activity of PTGS2 protein] inhibits the reaction [Hydrochlorothiazide results in increased abundance of Prostaglandins] (PMID 11703585)

Effects on cell and tissue processes:
- Prostaglandins results in increased vasoconstriction, in Arteries (PMID 2147865)
- Prostaglandins affects the reaction [Glucose results in increased vasodilation], in Kidney (PMID 3882500)
